Receptor: HFE
Organism: Homo sapiens
Protein name: Hereditary hemochromatosis protein

Ligands in cell-cell communication lists:
1. B2M (Beta-2-microglobulin): listed by CellTalkDB, ConnectomeDB2025, EMBRACE (via LIANA), LRdb, OmniPath ligrecextra, Ramilowski 2015, iTALK; literature supported; PMID 10791995, 39128984, 20618438, 9546397, 10638746, 33961781, 15965644, 17145710
2. RGMA (Repulsive guidance molecule A): listed by CellTalkDB, LIANA consensus; PMID 22728873
3. TF (Serotransferrin): listed by CellTalkDB, LIANA consensus; PMID 15056661
4. HJV (Hemojuvelin): listed by ConnectomeDB2025; PMID 22728873